5,8,11,14-Eicosatetraynoic Acid
organism not stated, Comparative Toxicogenomics Database, MeSH D015117

5,8,11,14-Eicosatetraynoic Acid results in increased activity of protein:
- PPARA (PMID 16313356)

Interactions in context:
- 5,8,11,14-Eicosatetraynoic Acid binds to and affects the activity of PPARA protein (PMID 11409902)

Effects on cell and tissue processes:
- 5,8,11,14-Eicosatetraynoic Acid inhibits the reaction [AGT protein results in increased vasoconstriction], in Kidney, Blood Vessels (PMID 12021577)
